TP73: pathway-derived functional interactions
Reactome functional interaction network. Organism: Homo sapiens.

TP73 acts on [activation, same complex, shared input] MYC.
TP73 acts on [catalysis, same complex, same reaction, shared input] PML.
TP73 acts on [catalysis, same complex, shared input] MDM2.
TP73 acts on [catalysis] ADGRB1, APAF1, CRYZ, DDB2, FAS, GADD45A, GADD45B, GADD45G, GTSE1, PTEN, SERPINB5, THBS1, TNFRSF10A, TNFRSF10B, TP53I3, VAT1, VAT1L.
TP73 acts on [expression control] CABLES1.
TP73 acts on and is inhibited (-) by [activation, inhibition] RELA.
TP73 inhibits (-) [inhibition] CDKN2A, PIK3CA.
TP73 is acted on by [activation, catalysis, same reaction] EP300.
TP73 is acted on by [activation, catalysis] ITCH, MAPK11, MAPK14.
TP73 is acted on by [activation] ABL1, CCNA2, CCNE2, CDK1, CDK2, CHEK1, FBXO45, PIN1, PLK1, PLK3, RCHY1, UBE4B, WWOX.
TP73 is acted on by [catalysis] ADRM1, CHEK2, CREBBP, HTT, IGBP1, KAT6B, MAPK12, MAPK13, PSMA1, PSMA2, PSMA3, PSMA4, PSMA5, PSMA6, PSMA7, PSMB1, PSMB2, PSMB3, PSMB4, PSMB5, PSMB6, PSMB7, PSMC1, PSMC2, PSMC3, PSMC4, PSMC5, PSMC6, PSMD1, PSMD11, PSMD12, PSMD13, PSMD14, PSMD2, PSMD3, PSMD6, PSMD7, PSMD8, SEM1.
TP73 is acted on by [expression control] BATF, TP53.
TP73 is functionally linked, without direction, to [catalysis, inhibition] SIRT1.
TP73 is functionally linked, without direction, to [same complex, same reaction, shared input] YAP1.
TP73 is functionally linked, without direction, to [same complex, shared input] BIN1, BUB3, COP1, KAT5, PFDN5, PPP1R13B, PPP1R13L, PRKACB, RACK1, TP53BP2, WT1.
TP73 is functionally linked, without direction, to [same reaction] SP1.
TP73 is functionally linked, without direction, to [shared input] BUB1, RB1, RPS27A, UBA52, UBB, UBC.
TP73 is inhibited by (-) [inhibition] HDAC1, MTA2.